Regulator: SUN2
Type: protein
Organism: Homo sapiens
Identifier: Q9UH99
Protein name: SUN domain-containing protein 2

Targets:
- SUN2 up-regulates the activity of RAB5A by binding. PMID 10818110
- SUN2 is a component of LINC complex (complex). PMID 24481844